OR13G1 (olfactory receptor, family 13, subfamily G, member 1)
Signalling relations curated in SPIKE. Organism: Homo sapiens.

- Member of: Olfactory receptors-F13 (family)